ModelSEED biochemistry: reactions without an EC number (Primary Database) (part 100 of 108)

21104 reactions.

Cyclohexane-1-carboxyl-CoA + D-alanyl-3-O-methylprotoansatrienin => CoA + H+ + trienomycin A
  unnamed reaction, rxn58869; MetaCyc RXN-20424
UDP-glucose + Digitoxin <=> UDP + H+ + purpurea glycoside A
  unnamed reaction, rxn58871; dG'0 -1.4 +/- 0.6 kcal/mol (eQuilibrator); MetaCyc RXN-20968
NADP + Xylose <=> NADPH + H+ + D-Xylono-1,4-lactone
  unnamed reaction, rxn58872; MetaCyc RXN-21503
H2O + O2 + N-(1-deoxy-D-fructos-1-yl)-L-valine => H2O2 + L-Valine + D-glucosone
  unnamed reaction, rxn58874; MetaCyc RXN-22787
2 S-Adenosyl-L-methionine + 2 Acetyl-CoA + 3 H+ + 6 Malonyl-CoA => H2O + 8 CoA + 6 CO2 + 2 S-Adenosyl-homocysteine + 4-O-demethylbarbatate
  unnamed reaction, rxn58875; MetaCyc RXN-22755
Acetyl-CoA + Indoxyl => CoA
  unnamed reaction, rxn58876; MetaCyc RXN-22054; not balanced as written (MI:C:-10/H:-9/N:-1/O:-2)
H+ + PLP-D-cycloserine ketimine => PLP-D-cycloserine isoxazole
  unnamed reaction, rxn58878; MetaCyc RXN-22546
O2 + Reduced flavin + 4-(1-methyl-2-pyrrolidinyl)-3-oxobutanoate <=> 2 H2O + CO2 + Tropinone + Flavin
  unnamed reaction, rxn58879; MetaCyc RXN-22718
ATP + GlcNAc-(1->4)-MurNAc(oyl-L-Ala-gamma-D-Glu-L-Lys-D-Ala-D-Ala)-diphosphoundecaprenol <=> ADP + beta-D-GlcNAc-(1->4)-Mur2Ac(oyl-L-Ala-gamma-D-O-P-Glu-L-Lys-D-Ala-D-Ala)-di-trans,octa-cis-undecaprenyl diphosphate
  unnamed reaction, rxn58881; dG'0 5.0 +/- 0.4 kcal/mol (eQuilibrator); MetaCyc RXN-11339
2 2,3-di-O-phytanyl-sn-glycerol-1-phospho-3'-sn-glycerol <=> Glycerol + glycerol-di-archaetidyl-cardiolipin
  unnamed reaction, rxn58882; dG'0 -1.4 +/- 0.6 kcal/mol (eQuilibrator); MetaCyc RXN-23130
Alkyl-Hydro-Peroxides + Red-Glutaredoxins <=> H2O + Alcohols + Ox-Glutaredoxins
  unnamed reaction, rxn58883; MetaCyc RXN-20687
H+ + amicoumacin A <=> NH3 + amicoumacin C
  unnamed reaction, rxn58887; MetaCyc RXN-20943
S-Adenosyl-L-methionine + alpha-D-Man-(1->3)-[alpha-D-Man-(1->3)-beta-D-Man-(1->2)-alpha-D-Man-(1->2)]n-alpha-D-Man-(1->3)-alpha-D-Man-(1->3)-alpha-D-Man-(1->3)-alphaGlcNAc-PP-Und <=> S-Adenosyl-homocysteine + H+ + Escherichia coli serotype O:8 O antigen
  unnamed reaction, rxn58888; MetaCyc RXN-22104
H2O2 + a [2-Cys peroxiredoxin] with reduced L-cysteine residues <=> H2O + a [2-Cys peroxiredoxin] with hydroxylated L-cysteine
  unnamed reaction, rxn58889; MetaCyc RXN-22619
O2 + Anandamide + Reduced flavin <=> H2O + H+ + Flavin + N-(11,12-epoxy-5Z,8Z,14Z-eicosatrienoyl)-ethanolamine
  unnamed reaction, rxn58890; MetaCyc RXN66-663
Acceptor + 1,17beta-dihydroxyandrostan-3-one <=> Donor-H2 + 17beta-hydroxyandrostan-1,3-dione
  unnamed reaction, rxn58891; MetaCyc RXN-21487; not balanced as written (CPDFORMERROR)
2 D-Abequosyl-D-mannosyl-rhamnosyl-D-galactose-1-diphospholipid => H+ + Bactoprenyl diphosphate + Salmonella enterica serotype O:4,27 O antigen
  unnamed reaction, rxn58892; MetaCyc RXN-22039; not balanced as written (MI:C:24/H:40/O:17)
CPD0-971 <=> CPD0-1027
  unnamed reaction, rxn58893; MetaCyc RXN-19947; not balanced as written (MI:C:-96/H:-162/O:-80/R:2)
ACYL-COA + 4-O-(beta-D-mannosyl)-erythritol <=> CoA + a 4-O-(2'-O-acyl-beta-D-mannopyranosyl)-erythritol
  unnamed reaction, rxn58894; MetaCyc RXN-23182
H+ + 2-nitrobutanedioate <=> Nitrite + Fumarate
  unnamed reaction, rxn58895; MetaCyc RXN-22527
H2O + an N-arachidonoyl-phosphatidylethanolamine <=> H+ + Anandamide + L-PHOSPHATIDATE
  unnamed reaction, rxn58896; MetaCyc RXN-20502
NADPH + O2 + Methylarsonite => H2O + NADP + Methylarsonate
  unnamed reaction, rxn58897; MetaCyc RXN-21018
dTDP-D-forosamine + (2R,3aS,5aR,5bS,9S,13S,14R,16aS,16bR)-9-ethyl-13-hydroxy-2-{[(3R,4R,5S,6S)-5-hydroxy-3,4-dimethoxy-6-methyloxan-2-yl]oxy}-14-methyl-1H,2H,3H,3aH,5aH,5bH,6H,7H,9H,10H,11H,12H,13H,14H,15H,16aH,16bH-as-indaceno[3,2-d]oxacyclododecane-7,15-dione <=> H+ + dTDP + Spinosyn K
  unnamed reaction, rxn58898; dG'0 -4.8 +/- 0.7 kcal/mol (eQuilibrator); MetaCyc RXN-23101
keto-L-glycero-L-galacto-octuluronate <=> alpha-L-glycero-L-galacto-octulonopyranose
  unnamed reaction, rxn58899; dG'0 -2.7 +/- 0.3 kcal/mol (eQuilibrator); MetaCyc RXN-21537
Palmitoyl-CoA + Sphingoids <=> CoA + H+ + an N-(palmitoyl)-sphingoid base
  unnamed reaction, rxn58900; MetaCyc RXN-20393
CMP-N-acetylneuraminate + beta-D-Glc-(1->3)-alpha-D-GlcNAc-diphospho-ditrans,octacis-undecaprenol <=> CMP + H+ + alpha-Neu5Ac-(2->3)-beta-D-Glc-(1->3)-alpha-D-GlcNAc-PP-Und
  unnamed reaction, rxn58901; MetaCyc RXN-22083
26-amino-furostanol => H2O + Solasodine
  unnamed reaction, rxn58902; MetaCyc RXN18C3-7
1,4-Dihydroxy-6-naphthoate + TRANS-POLYISOPRENYL-PP <=> PPi + H+ + a 6-carboxy-2-demethylmenaquinol
  unnamed reaction, rxn58903; MetaCyc RXN-22600
Acceptor + 5alpha-androst-1-ene-3,17-dione <=> Androsta-1,4-diene-3,17-dione + Donor-H2
  unnamed reaction, rxn58904; MetaCyc RXN-21463; not balanced as written (CPDFORMERROR)
S-Adenosyl-L-methionine + Novclobiocin 105 <=> S-Adenosyl-homocysteine + H+ + Descarbamoylnovobiocin
  unnamed reaction, rxn58905; MetaCyc RXN-23165; not balanced as written (MI:C:1/Cl:-1/H:3)
NAD + 3beta-Hydroxy-5alpha-cholest-7-ene-4alpha-carboxylate <=> NADH + CO2 + 5alpha-cholest-7-en-3-one
  unnamed reaction, rxn58906; MetaCyc RXN-20441
Brucella abortus O antigen (A form) + lipid A-core oligosaccharide (Brucella) <=> H+ + Bactoprenyl diphosphate + lipopolysaccharide (Brucella abortus)
  O-antigen ligase, rxn58907; MetaCyc RXN-22509
a 9R-HPODE-esterified omega-hydroxyacyl-sphingosine <=> an epoxylated esterified omega-hydroxyacyl-sphingosine
  unnamed reaction, rxn58908; MetaCyc RXN-23025
ADP + Phosphate + cyclic 2,3-bisphosphoglycerate => ATP + H+ + DPG
  unnamed reaction, rxn58909; MetaCyc RXN-20986
L-Lysine + D-Glucose <=> H2O + fructoselysine
  unnamed reaction, rxn58910; MetaCyc RXN-20898
beta-D-glucosyl ditrans,octacis-undecaprenyl phosphate + alpha-D-Man-(1->2)-alpha-D-Man-(1->2)-beta-D-Man-(1->3)-GlcNAc-PP-undecaprenol <=> H+ + di-trans,poly-cis-Undecaprenyl phosphate + alpha-D-Man-(1->2)-[alpha-D-Glc-(1->4)]-alpha-D-Man-(1->2)-beta-D-Man-(1->3)-alpha-D-GlcNAc-PP-undecaprenol
  unnamed reaction, rxn58911; MetaCyc RXN-22068
Isovaleryl-CoA + sucrose-3-(2-methyl)butyryl-4-isovaleroyl-3'-isovalerate <=> CoA + sucrose-3-(2-methyl)butyryl-4-isovaleroyl-1'-isovaleroyl-3'-isovalerate
  sucrose-3-(2-methyl)butyryl-4-isovaleroyl-3'-isovaleroyl-1'-isovaleroyltransferase, rxn58912; dG'0 -1.3 +/- 0.6 kcal/mol (eQuilibrator); MetaCyc RXN18C3-46
4-Aminobutanal + 1,3-Propanediamine => H2O + Dehydrospermidine
  unnamed reaction, rxn58913; MetaCyc RXN-21433
NADP + 11-oxodihydrotestosterone <=> NADPH + H+ + 11-Keto-testosterone
  unnamed reaction, rxn58914; MetaCyc RXN-22004
UDP-D-galactopyranose + hyosamine <=> UDP + H+ + 3-N-methylgalacamine
  unnamed reaction, rxn58915; dG'0 -1.4 +/- 0.5 kcal/mol (eQuilibrator); MetaCyc RXN-23143
H2O + H+ + Isoprocarb => CO2 + Methanamine + 1-hydroxy-2-isopropylbenzene
  unnamed reaction, rxn58916; MetaCyc RXN-22492
PCTR1 <=> GSH + (16S,17S)-epoxy-protectin
  unnamed reaction, rxn58917; MetaCyc RXN-23004
NADPH + H+ + (E)-4-hydroxy-6-(styryl)pyran-2-one => NADP + (E)-5,6-dihydro-4-hydroxy-6-(styryl)pyran-2-one
  unnamed reaction, rxn58918; MetaCyc RXN-20965
O2 + Teasterone + Reduced flavin <=> 2 H2O + H+ + Flavin + 3-Dehydroteasterone
  unnamed reaction, rxn58919; MetaCyc RXN-717
NADPH + O2 + H+ + 4-Hydroxy-3-polyprenylbenzoates <=> H2O + NADP + 34-Dihydroxy-5-Polyprenylbenzoates
  unnamed reaction, rxn58920; MetaCyc RXN-21500
Phytosphingosine + 30-hydroxytriacontanoyl-CoA <=> CoA + H+ + N-(30-hydroxytriacontanoyl)-phytosphingosine
  unnamed reaction, rxn58921; dG'0 -5.4 +/- 0.6 kcal/mol (eQuilibrator); MetaCyc RXN-20360
ATP + L-Glutamate + gamma-L-glutamyl-L-glutamate residue <=> ADP + Phosphate + H+ + a [tubulin]-(alpha-glutamyl-gamma-L-glutamyl)-L-glutamate
  unnamed reaction, rxn58922; MetaCyc RXN-20881
Isovaleryl-CoA + sucrose mono-4-isovalerate <=> CoA + sucrose-3,4-diisovalerate
  sucrose-4-isovalerate-3-isovaleoyltransferase, rxn58923; dG'0 0.2 +/- 0.6 kcal/mol (eQuilibrator); MetaCyc RXN18C3-30
beta-D-glucosyl ditrans,octacis-undecaprenyl phosphate + alpha-D-Man-(1->2)-alpha-D-Man-(1->2)-beta-D-Man-(1->3)-GlcNAc-PP-undecaprenol <=> H+ + di-trans,poly-cis-Undecaprenyl phosphate + alpha-D-Man-(1->2)-alpha-D-Man-(1->2)-beta-D-Man-(1->3)-[alpha-D-Glc-(1->6)-]-alpha-D-GlcNAc-PP-undecaprenol
  O:6,14 O antigen GlcNAc alpha-(1,6)-glucosyltransferase, rxn58924; MetaCyc RXN-22051
H2O + (7E,9E,11Z,13E,15R)-(5S,6S)-5,6-epoxyicosa-15-hydroxy-7,9,11,13-tetraenoate <=> 15 epi-lipoxin B4
  unnamed reaction, rxn58925; dG'0 3.8 +/- 0.7 kcal/mol (eQuilibrator); MetaCyc RXN66-489
Pyridoxal phosphate + Protein-L-lysine <=> H2O + H+ + N(6)-(pyridoxal phosphate)-L-lysine residue
  unnamed reaction, rxn58926; MetaCyc RXN-22543
NADP + dehydrotomatidine <=> NADPH + H+ + tomatid-5-en-3-one
  unnamed reaction, rxn58927; dG'0 2.2 +/- 0.4 kcal/mol (eQuilibrator); MetaCyc RXN-21389
H2O + 2,3-bis-O-sesterterpanyl-sn-glycero-1-phospho-1'-myo-inositol 3-phosphate => Phosphate + 2,3-bis-O-sesterterpanyl-sn-glycero-1-phospho-1'-myo-inositol
  unnamed reaction, rxn58928; dG'0 -4.4 +/- 0.4 kcal/mol (eQuilibrator); MetaCyc RXN-23127
H2O + Calomide <=> H+ + alpha-Ribazole + Adenosyl cobinamide phosphate
  unnamed reaction, rxn58929; MetaCyc RXN-22471; not balanced as written (MI:-:-1|CI:1)
H2O + p-Coumaroyl-diketide-CoA => CoA + H+ + (4E)-5-(4-hydroxyphenyl)-3-oxopent-4-enoic acid
  unnamed reaction, rxn58930; dG'0 -6.9 +/- 0.4 kcal/mol (eQuilibrator); MetaCyc RXN-11254
H2O + ATP + Charged-CYS-tRNAs + a [protein] C-terminal L-alanine <=> PPi + AMP + H+ + CYS-tRNAs + a [protein] C-terminal L-alaninyl-L-cysteine
  unnamed reaction, rxn58931; MetaCyc RXN-22982
ATP + L-Glutamate + L-Alanine <=> ADP + Phosphate + H+ + gamma-L-Glutamyl-D-alanine
  unnamed reaction, rxn58932; MetaCyc RXN-20406
2 H2O + GTP + DNA-With-Recognition-Site <=> Phosphate + GDP + Cleaved-DNA
  unnamed reaction, rxn58933; MetaCyc RXN0-2941; not balanced as written (CPDFORMERROR)
H+ + Malonyl-CoA + dotriacontanoyl-CoA <=> CoA + CO2 + 3-oxotetratriacontanoyl-CoA
  unnamed reaction, rxn58934; MetaCyc RXN-20344
(Z)-3-methylbutanal oxime => H2O + isovaleronitrile
  unnamed reaction, rxn58935; MetaCyc RXN-20855
O2 + Retinol + Reduced flavin <=> 2 H2O + H+ + Retinal + Flavin
  unnamed reaction, rxn58936; MetaCyc RXN66-660
Testosterone + Acceptor <=> Boldenone + Donor-H2
  unnamed reaction, rxn58937; MetaCyc RXN-21484; not balanced as written (CPDFORMERROR)
H2O + orsellinoyl-[pks] <=> H+ + Orsellinate + Polyketide-ACP-Proteins
  unnamed reaction, rxn58938; MetaCyc RXN-18835
ATP + Ribulose <=> ADP + H+ + Ribulose-phosphates
  unnamed reaction, rxn58939; dG'0 -2.6 +/- 0.4 kcal/mol (eQuilibrator); MetaCyc RIBULOKIN-RXN
H2O + Geranylgeranyl diphosphate => PPi + beta-cembratriene-ol
  unnamed reaction, rxn58940; MetaCyc RXN18C3-21
2 beta-D-Man-(1->4)-alpha-L-Rha-(1->3)-alpha-D-Gal-diphospho-di-trans,octa-cis-undecaprenol <=> H+ + Bactoprenyl diphosphate + Salmonella enterica serotype O:3,10 O antigen
  unnamed reaction, rxn58941; MetaCyc RXN-22036; not balanced as written (MI:C:18/H:29/O:14/R:1)
H2O + H+ + Fluometuron => CO2 + (CH3)2NH + 3-(trifluoromethyl)aniline
  unnamed reaction, rxn58942; MetaCyc RXN-21369
Nitrite + 5-oxo-L-lysine => 2 H2O + 6-diazo-5-oxo-L-norleucine
  unnamed reaction, rxn58943; MetaCyc RXN-22524
UDP-D-galactopyranose + alpha-D-Gal-(1->4)-alpha-D-GalNAc-(1->3)-alpha-D-GalNAc-diphospho-ditrans,octacis-undecaprenol <=> UDP + H+ + alpha-D-Gal-(1->6)-alpha-D-Gal-(1->4)-alpha-D-GalNAc-(1->3)-alpha-D-GalNAc-diphospho-ditrans,octacis-undecaprenol
  unnamed reaction, rxn58944; dG'0 -3.0 +/- 0.5 kcal/mol (eQuilibrator); MetaCyc RXN-21968
O2 + 1-hydroxy-6,6,9-trimethyl-3-pentyl-6a,7,8,10a-tetrahydro-6H-benzo[c]chromene-2-carboxylic acid => 2 H2O + cannabinolate
  unnamed reaction, rxn58945; MetaCyc RXN-23070
H2O + Cyclohexanamine + NAD-P-OR-NOP <=> NH3 + H+ + Cyclohexanone + NADH-P-OR-NOP
  unnamed reaction, rxn58946; MetaCyc RXN-22960
ATP + CoA + an ultra-long-chain omega-hydroxy fatty acid <=> PPi + AMP + an ultra-long-chain omega-hydroxy fatty acyl-CoA
  unnamed reaction, rxn58947; MetaCyc RXN-20390
kdo2-lipid a + CPD-17523 <=> 2-Acylglycero-Phosphocholines + hepta-acylated Kdo2 lipid A (E. coli)
  unnamed reaction, rxn58948; MetaCyc RXN-20918
Carbamoylphosphate + 9beta-mitosane core => Phosphate + carbamoylated 9beta-mitosane core
  unnamed reaction, rxn58949; MetaCyc RXN-20322
H+ + Aminated-Amine-Donors + furostanol-26-aldehyde <=> Deaminated-Amine-Donors + 26-amino-furostanol
  unnamed reaction, rxn58950; MetaCyc RXN18C3-6; not balanced as written (CI:-1)
UDP-2-N-[(3R)-3-hydroxydodecanoyl]-3-O-[(3R)-3-hydroxydecanoyl]-alpha-D-glucosamine + lipid X (P. putida) <=> UDP + H+ + lipid A disaccharide (P. putida)
  unnamed reaction, rxn58951; dG'0 -3.6 +/- 0.5 kcal/mol (eQuilibrator); MetaCyc RXN-20785
25-hydroxycholest-4-en-3-one <=> (25R)-26-hydroxycholest-4-en-3-one
  unnamed reaction, rxn58952; dG'0 2.3 +/- 0.3 kcal/mol (eQuilibrator); MetaCyc RXN-21457
Isobutyryl-CoA + sucrose-2-(2-methyl)butyryl-4-(2-methyl)butyryl-3-(4-methyl)pentanoate <=> CoA + sucrose-2-(2-methyl)butyryl-4-(2-methyl)butyryl-3-(4-methyl)pentanoyl-6-isobutyrate
  unnamed reaction, rxn58953; dG'0 -1.3 +/- 0.6 kcal/mol (eQuilibrator); MetaCyc RXN18C3-109
H2O + an N-methoxy-N-methyl-N'-phenylurea compound <=> CO2 + N,O-dimethylhydroxylamine + 3,4-disubstituted-aniline
  unnamed reaction, rxn58954; MetaCyc RXN-21351
CDP-glucose + Escherichia coli serotype O:157 O antigen <=> H+ + CDP + Salmonella enterica serotype O:30 O antigen (Urbana)
  glucosylation to form Salmonella O:30 (Urbana) O antigen, rxn58955; MetaCyc RXN-21952; not balanced as written (MI:C:12/H:20/O:10)
H2O + (4R)-4-hydroxy-N-[(2R)-2-hydroxy-very-long-chain-acyl]-1-O-[hydroxy(6-O-{6-O-[(1D-myo-inositol-1-O-yl)phosphoryl]-alpha-D-mannosyl}-1D-myo-inositol-1-O-yl)hydroxyphosphoryl]sphinganine <=> H+ + phosphoinositol-beta-mannoside-phosphoinositol + a very-long-chain (2'R)-2'-hydroxy-phytoceramide
  unnamed reaction, rxn58956; MetaCyc RXN-13732
H2O + (14S)-HDoHE => 2 GSH + H+ + (14S)-hydroperoxy-(4Z,7Z,10Z,12E,16Z,19Z)-docosahexaenoate
  unnamed reaction, rxn58957; MetaCyc RXN-23021; not balanced as written (MI:C:-20/H:-31/N:-6/O:-12/S:-2|CI:1)
dTDP-4-deoxy-4-[(S)-3-hydroxybutanoylamino]-alpha-D-quinovose + beta-D-GalNAc-(1->4)-alpha-L-Rha-(1->3)-alpha-D-GlcNAc6Ac-PP-Und <=> H+ + dTDP + alpha-DQui4NBuS3OH-(1->4)-beta-D-GalNAc-(1->4)-alpha-L-Rha-(1->3)-alpha-D-GlcNAc6Ac-PP-Und
  unnamed reaction, rxn58958; dG'0 -4.0 +/- 0.7 kcal/mol (eQuilibrator); MetaCyc RXN-22418
Acceptor + 3-methylprostreptovaricin <=> Donor-H2 + 7,8-didehydro-3-methylprostreptovaricin
  unnamed reaction, rxn58959; MetaCyc RXN-20264; not balanced as written (CPDFORMERROR)
Isobutyryl-CoA + sucrose mono-4-isovalerate <=> CoA + sucrose-2-isobutyryl-4-isovalerate
  sucrose-2-isobutyryl-4-isovaleroyltransferase, rxn58960; dG'0 0.2 +/- 0.6 kcal/mol (eQuilibrator); MetaCyc RXN18C3-43
O2 + Docosahexaenoic acid => (4S)-HpDHA
  unnamed reaction, rxn58961; MetaCyc RXN-23501
H2O + H+ + Geranyldiphosphate + Selenophosphate + tRNA-containing-5-CarbMeAminome-2-ThioU <=> Phosphate + PPi + (2E)-thiogeraniol + a 5-carboxymethylaminomethyl-2-selenouridine34 in tRNA
  unnamed reaction, rxn58962; MetaCyc RXN-20762
H2O + Cholestenone + Acceptor <=> Donor-H2 + 25-hydroxycholest-4-en-3-one
  unnamed reaction, rxn58963; MetaCyc RXN-21430; not balanced as written (CPDFORMERROR)
H2O + 6-phospho-beta-D-glucosaminyl-(1->4)-N-acetyl-D-glucosamine <=> N-Acetyl-D-glucosamine + D-Glucosamine phosphate
  unnamed reaction, rxn58964; MetaCyc RXN0-7392
MTTL => GSH + S-(methylsulfanyl)glutathione
  unnamed reaction, rxn58965; MetaCyc RXN-21334; not balanced as written (MI:C:-20/H:-30/N:-6/O:-12/S:-2|CI:2)
dGTP + DNA-containing-a-Apyrimidinic-Sites <=> Deoxyribose triphosphate + DNA-Guanines
  unnamed reaction, rxn58966; MetaCyc RXN-7910
GDP-mannose + N-Acetyl-alpha-D-galactosaminyl-diphospho-ditrans,octacis-undecaprenol <=> GDP + H+ + beta-D-Man-(1->3)-alpha-D-GalNAc-diphospho-ditrans,octacis-undecaprenol
  unnamed reaction, rxn58967; MetaCyc RXN-21936
CMP-KDO + an alpha-Kdo-(2->6)-[lipid IVA] <=> CMP + H+
  unnamed reaction, rxn58968; MetaCyc RXN-22487; not balanced as written (MI:C:-44/H:-64/N:-2/O:-37/P:-2/R:-4|CI:6)
NADH => NADPH
  unnamed reaction, rxn58969; dG'0 -211.2 +/- 2.1 kcal/mol (dGPredictor); MetaCyc RXN-23000; not balanced as written (MI:H:-1/O:3/P:1|CI:-2)
H2O + 4-(N-(S-glutathionylacetyl)amino) phenylarsonous acid <=> L-Glutamate + 4-(N-(S-cysteinylglycylacetyl)amino) phenylarsonous acid
  unnamed reaction, rxn58970; MetaCyc RXN-22398
Triglyceride + N-(30-hydroxytriacontanoyl)-sphing-4-enine <=> N-(30-(9Z,12Z-octadecadienoyloxy)-tricontanoyl)-sphing-4-enine + Diacylglycerides
  unnamed reaction, rxn58971; MetaCyc RXN-20357; not balanced as written (MI:C:15/H:30/O:-2)
ATP + L-Glutamate + gamma-L-glutamyl-L-glutamate residue <=> ADP + Phosphate + H+ + a [beta-tubulin]-(alpha-L-glutamyl-gamma-L-glutamyl)-L-glutamate
  unnamed reaction, rxn58972; MetaCyc RXN-20877
O2 + 2 H+ + 2 Reduced-ferredoxins + deoxyspectinabilin <=> H2O + 2 Oxidized-ferredoxins + (7R)-7-hydroxydeoxyspectinabilin
  unnamed reaction, rxn58973; MetaCyc RXN-20239
Sucrose + Lauroyl-CoA <=> CoA + sucrose mono-4-lauroate
  sucrose 4-lauroyltransferase, rxn58974; MetaCyc RXN18C3-28
NADPH + H+ + 15-dehydro-prostaglandin F3alpha => NADP + 15-dehydro-13,14-dihydro-prostaglandin F3alpha
  unnamed reaction, rxn58975; dG'0 -15.5 +/- 0.4 kcal/mol (eQuilibrator); MetaCyc RXN-23484
(5S,7E,9E,11Z,13E,15S)-15-hydroperoxy-5-hydroxyicosa-7,9,11,13-tetraenoate => LXA4
  unnamed reaction, rxn58976; MetaCyc RXN66-486
2 O2 + 2 Reduced flavin + miltiradiene <=> 3 H2O + 2 H+ + 2 Flavin + 11-oxomiltiradiene
  unnamed reaction, rxn58977; MetaCyc RXN-21386
H2O + a 5'-NAD-capped-[RNA] <=> 2 H+ + Nicotinamide ribonucleotide + a 5'-phospho-adenosine-[RNA]
  unnamed reaction, rxn58978; MetaCyc RXN0-7346
O2 + 2 H+ + Testosterone + 2 Reduced-adrenal-ferredoxins <=> H2O + 11beta-Hydroxytestosterone + 2 Oxidized-adrenal-ferredoxins
  unnamed reaction, rxn58979; MetaCyc RXN-21981
UDP-N-acetylglucosamine + alpha-L-Rha-(1->3)-alpha-D-GlcNAc-PP-Und <=> UDP + H+ + alpha-D-GlcNAc-(1->4)-alpha-L-Rha-(1->3)-alpha-D-GlcNAc-PP-undecaprenol
  unnamed reaction, rxn58980; MetaCyc RXN-21920
2 O2 + NH3 + 2 Donor-H2 + GLYCOGENIN <=> 3 H2O + 2 H+ + ABEE + 2 Acceptor + Formate-acetyltransferase-glycine
  unnamed reaction, rxn58981; MetaCyc RXN-22468; not balanced as written (CPDFORMERROR)
2 H2O + Dioctyl adipate => 2 H+ + 2 2-Ethyl-1-hexanol + Adipate
  unnamed reaction, rxn58982; MetaCyc RXN-22976
O2 + 2 (3-amino-4-hydroxyphenyl)(methyl)arsinous acid <=> 2 H+ + 2 (3-amino-4-hydroxyphenyl)(methyl)arsinate
  unnamed reaction, rxn58983; MetaCyc RXN-22361
NADP + (3R)-3-hydroxydotriacontanoyl-CoA <=> NADPH + H+ + 3-oxo-dotriacontanoyl-CoA
  unnamed reaction, rxn58984; dG'0 6.3 +/- 0.3 kcal/mol (eQuilibrator); MetaCyc RXN-20341
D-Glucose + Apigenin => H2O + Cosmetin
  unnamed reaction, rxn58985; dG'0 -12.9 +/- 0.4 kcal/mol (eQuilibrator); MetaCyc RXN-22893
Cholesterol + Pentanoyl-CoA <=> CoA + cholesteryl pentanoate
  unnamed reaction, rxn58986; dG'0 0.2 +/- 0.6 kcal/mol (eQuilibrator); MetaCyc RXN-20220
H2O + gamma-tomatine <=> beta-D-Glucose + tomatidine galactoside
  unnamed reaction, rxn58987; dG'0 -3.1 +/- 0.5 kcal/mol (eQuilibrator); MetaCyc RXN18C3-18
9(S)-HODE + Acceptor <=> 9-KODE + Donor-H2
  unnamed reaction, rxn58988; MetaCyc RXN-23464; not balanced as written (CPDFORMERROR)
O2 + FADH2 + 3,6-dichloropyridine-2,5-diol => H2O + FAD + H+ + Cl- + 3-chloro-6-hydroxypyridine-2,5-dione
  unnamed reaction, rxn58989; MetaCyc RXN-20727
H2O + H+ + Chlorotoluron => CO2 + (CH3)2NH + 3-chloro-4-methylaniline
  unnamed reaction, rxn58990; MetaCyc RXN-21365
UDP-D-galactopyranose + alpha-D-Glc-(1->4)-alpha-D-GalNAc-(1->3)-alpha-D-GalNAc-diphospho-ditrans,octacis-undecaprenol <=> UDP + H+ + beta-D-Gal-(1->4)-alpha-D-Glc-(1->4)-alpha-D-GalNAc-(1->3)-alpha-D-GalNAc-PP-Und
  unnamed reaction, rxn58991; dG'0 -1.5 +/- 0.5 kcal/mol (eQuilibrator); MetaCyc RXN-21965
S-Adenosyl-L-methionine + L-2,3-Diaminopropionate <=> S-Adenosyl-homocysteine + H+ + 3-Methylamino-L-alanine
  unnamed reaction, rxn58992; MetaCyc RXN-21300
UDP-D-galactopyranose + beta-D-GlcNAc-(1->3)-alpha-D-Gal-(1->3)-alpha-D-GlcNAc-PP-undecaprenol <=> UDP + H+ + beta-D-Gal-(1->3)-beta-D-GlcNAc-(1->3)-alpha-D-Gal-(1->3)-alpha-D-GlcNAc-PP-undecaprenol
  unnamed reaction, rxn58993; dG'0 -1.5 +/- 0.5 kcal/mol (eQuilibrator); MetaCyc RXN-21903
H2O + 4-nitrophenyl-alpha-D-mannopyranoside <=> D-Mannose + PNP
  unnamed reaction, rxn58994; MetaCyc RXN-22445
GDP-beta-L-fucose + Glycoprotein-L-serine-or-L-threonine <=> GDP + H+ + a [protein with EGF-like domain]-3-O-alpha-L-fucosy-(L-serine/L-threonine)
  unnamed reaction, rxn58995; MetaCyc RXN-22955
UDP-glucose + Methyl salicylate => UDP + H+ + methylsalicylate-2-O-beta-D-glucoside
  unnamed reaction, rxn58996; dG'0 -18.4 +/- 0.5 kcal/mol (eQuilibrator); MetaCyc RXN-20310
UDP-glucose + a caldarchaetidylinositol <=> UDP + H+ + a monoglucosylcaldarchaetidylinositol
  unnamed reaction, rxn58997; MetaCyc RXN-22875
L-Inositol + Acceptor <=> 1-Keto-D-chiro-inositol + Donor-H2
  unnamed reaction, rxn58998; MetaCyc RXN-14128; not balanced as written (CPDFORMERROR)
H2O + Linoleoyl-groups <=> 2 H+ + Linoleate + RH
  unnamed reaction, rxn58999; MetaCyc RXN-23519; not balanced as written (CI:1)
S-Adenosyl-L-methionine + DIM2BOA-beta-D-glucoside <=> S-Adenosyl-homocysteine + H+ + HDM2BOA-glucoside
  2.1.1.M65, rxn59000; MetaCyc RXN-20782
H2O + D-Glc-NAc--Glycoproteins <=> N-Acetyl-D-glucosamine + Protein-L-serine-or-L-threonine
  unnamed reaction, rxn59001; MetaCyc RXN-15215
Donor-H2 + prostaglandin G1 <=> H2O + Acceptor + prostaglandin H1
  unnamed reaction, rxn59002; MetaCyc RXN-23447; not balanced as written (CPDFORMERROR)
L-Glutamate + GTP + Coenzyme F420-3 <=> Phosphate + GDP + H+ + oxidized coenzyme F420-4
  unnamed reaction, rxn59003; MetaCyc RXN-20711
NADP + Vanillyl alcohol <=> NADPH + H+ + Vanillin
  unnamed reaction, rxn59004; dG'0 6.8 +/- 0.3 kcal/mol (eQuilibrator); MetaCyc RXN-21347
GDP-4-acetamido-4,6-dideoxy-alpha-D-mannose + alpha-L-Fuc-(1->4)-beta-D-Glc-(1->3)-alpha-D-GalNAc-PP-Und <=> GDP + H+ + alpha-D-Rha4NAc-(1->3)-alpha-L-Fuc-(1->4)-beta-D-Glc-(1->3)-alpha-D-GalNAc-PP-Und
  unnamed reaction, rxn59005; dG'0 -2.1 +/- 0.6 kcal/mol (eQuilibrator); MetaCyc RXN-21949
O2 + 2-Oxoadipate => CO2 + (R)-2-Hydroxyglutarate
  unnamed reaction, rxn59006; dG'0 -108.3 +/- 1.1 kcal/mol (Group contribution); MetaCyc RXN-21282
H2S + ETR-Quinones <=> ETR-Quinols + Polysulfides
  unnamed reaction, rxn59007; MetaCyc R17-RXN; not balanced as written (CPDFORMERROR)
Acetyl-CoA + Undecaprenyl diphospho N-acetyl-glucosamine <=> CoA + 6-O-acetyl-alpha-D-GlcNAc-PP-Und
  unnamed reaction, rxn59008; dG'0 0.1 +/- 0.6 kcal/mol (eQuilibrator); MetaCyc RXN-22415
UDP-D-galactopyranose + beta-D-Gal-(1->3)-alpha-D-GalNAc-(1->3)-alpha-D-GlcNAc-PP-Und <=> UDP + H+ + alpha-D-Gal-(1->3)-beta-D-Gal-(1->3)-alpha-D-GalNAc-(1->3)-alpha-D-GlcNAc-PP-undecaprenol
  unnamed reaction, rxn59009; dG'0 -1.5 +/- 0.5 kcal/mol (eQuilibrator); MetaCyc RXN-21888
NADP + (3S,4R)-tetrahydrodaidzein <=> NADPH + H+ + (S)-4',7-dihydroxyisoflavanone
  unnamed reaction, rxn59010; dG'0 2.1 +/- 0.4 kcal/mol (eQuilibrator); MetaCyc RXN-13101
3-methylprostreptovaricin => H2O + H+ + protostreptovaricin I
  unnamed reaction, rxn59011; MetaCyc RXN-20260
dTDP-D-beta-fucofuranose + beta-6DManHep-(1->3)-alpha-D-GlcNAc-PP-undecaprenol <=> H+ + dTDP + beta-D-Fucf-(1->3)-beta-6DManHep-(1->3)-alpha-D-GlcNAc-PP-undecaprenol
  unnamed reaction, rxn59012; dG'0 -4.0 +/- 0.7 kcal/mol (eQuilibrator); MetaCyc RXN-22306
NADP + 1-Alkyl-sn-glycerol-3-phosphates <=> NADPH + H+ + 1-alkyl-glycerone 3-phosphate
  acyl/alkyl-DHAP reductase, rxn59013; MetaCyc RXN-17728
H2O + 17,18-epoxy-(5Z,8Z,11Z,14Z)-eicosatetraenoate <=> 17,18-diHETE
  unnamed reaction, rxn59014; dG'0 3.8 +/- 0.7 kcal/mol (eQuilibrator); MetaCyc RXN-23497
H2O + a 5-methylaminomethyl-2-(Se-phospho)selenouridine34 in tRNA <=> Phosphate + Mnm5Se2U-containing-tRNAs
  unnamed reaction, rxn59015; MetaCyc RXN-20757
Acceptor + 28-nortyphasterol <=> Donor-H2 + 6-dehydro-28-norteasterone
  unnamed reaction, rxn59016; MetaCyc RXN-22858; not balanced as written (CPDFORMERROR)
O2 + 5 H+ + 4 Reduced-ferredoxins + 3-hexaprenyl-4-amino-5-hydroxybenzoate <=> H2O + NH3 + 3-Hexaprenyl-4,5-dihydroxybenzoate + 4 Oxidized-ferredoxins
  unnamed reaction, rxn59017; MetaCyc RXN-20171
UDP-glucose + 6-O-succinoyl-beta-D-Glc-(1->3)-beta-D-Glc-(1->6)-beta-D-Glc-(1->6)-beta-D-Glc-(1->4)-6-O-acetyl-beta-D-Glc-(1->4)-beta-D-Glc-(1->3)-alpha-D-Gal-PP-Und <=> UDP + H+ + beta-D-Glc-(1->3)-6-O-succinoyl-beta-D-Glc-(1->3)-beta-D-Glc-(1->6)-beta-D-Glc-(1->6)-beta-D-Glc-(1->4)-6-O-acetyl-beta-D-Glc-(1->4)-beta-D-Glc-(1->3)-alpha-D-Gal-PP-Und
  unnamed reaction, rxn59018; dG'0 -1.4 +/- 0.6 kcal/mol (eQuilibrator); MetaCyc RXN-21330
Alkyl-Hydro-Peroxides + L-Cysteine-Desulfurases <=> Alcohols + peroxiredoxin-(S-hydroxycysteine)
  unnamed reaction, rxn59019; MetaCyc RXN-20694
H2O + 2 NADP + Nitroaromatic-Red-Compounds <=> 2 NADPH + 3 H+ + a primary nitroalkane
  unnamed reaction, rxn59020; MetaCyc R303-RXN
GDP-mannose + alpha-L-Fuc-(1->3)-alpha-D-GalNAc-PP-Und <=> GDP + H+ + alpha-D-Man-(1->3)-alpha-L-Fuc-(1->3)-alpha-D-GalNAc-PP-Und
  unnamed reaction, rxn59021; MetaCyc RXN-21933
UDP-glucose + MMFT-2 <=> UDP + H+ + MMFT-3
  unnamed reaction, rxn59022; dG'0 -1.4 +/- 0.6 kcal/mol (eQuilibrator); MetaCyc RXN-21254
O2 + Donor-H2 + 2-(dihydroxyarsanyl)acetate <=> Glycolate + Arsenite + Acceptor
  unnamed reaction, rxn59023; MetaCyc RXN-22390; not balanced as written (CPDFORMERROR)
GDP-mannose + alpha-D-Gal-(1->4)-alpha-L-rha-(1->3)-GlcNAc-PP-undecaprenol <=> GDP + H+ + beta-D-Man-(1->4)-alpha-D-Gal-(1->4)-alpha-L-rha-(1->3)-GlcNAc-PP-Und
  unnamed reaction, rxn59024; MetaCyc RXN-21871
Cyclic de-hypoxanthine futalosine <=> Glycerone + 1,4-Dihydroxy-6-naphthoate
  unnamed reaction, rxn59025; MetaCyc RXN-10622
H2O + D-Gal-NAc--Glycoproteins <=> N-acetyl-D-galactosamine + Protein-L-serine-or-L-threonine
  unnamed reaction, rxn59026; MetaCyc RXN-22907
Sterols + Long-Chain-Acyl-CoAs <=> CoA + a long-chain 3-hydroxysterol ester
  unnamed reaction, rxn59027; MetaCyc RXN-20233
2 O2 + Eicosapentaenoic acid + Donor-H2 <=> H2O + Acceptor + prostaglandin H3
  unnamed reaction, rxn59028; MetaCyc RXN-23480; not balanced as written (CPDFORMERROR)
GDP-beta-L-fucose + 2/3-O-Ac-alpha-L-Fuc-(1->3)-alpha-D-Glc-PP-Und <=> GDP + H+ + alpha-L-Fuc-(1->4)-2/3-O-Ac-alpha-L-Fuc-(1->3)-alpha-D-Glc-PP-Und
  unnamed reaction, rxn59029; dG'0 -2.1 +/- 0.6 kcal/mol (eQuilibrator); MetaCyc RXN0-7343
H2O + 4-Isopropenyl-2-oxy-cyclohexanecarboxyl-CoA <=> H+ + 4-(isopropenyl)pimeloyl-CoA
  unnamed reaction, rxn59030; MetaCyc RXN-20145
Alcohol + CMPciliatine <=> CMP + H+
  unnamed reaction, rxn59031; MetaCyc RXN-21314; not balanced as written (MI:C:-2/H:-7/N:-1/O:-3/P:-1/R:-1)
an NDP-D-ribose + alpha-D-GalNAc-(1->3)-alpha-D-GlcNAc-PP-Und <=> Nucleoside-Diphosphates + beta-D-Ribf-(1->4)-alpha-D-GalNAc-(1->3)-alpha-D-GlcNAc-PP-Und
  unnamed reaction, rxn59032; MetaCyc RXN-21917
O2 + 8 H+ + 4 2,2'-azino-bis-(3-ethylbenzothiazoline-6-sulfonate) => 2 H2O + 4 2,2'-azino-bis-(3-ethylbenzothiazoline-6-sulfonate) radical cation
  unnamed reaction, rxn59033; MetaCyc RXN-21232
CDPtyvelose + beta-D-Man-(1->4)-alpha-L-Rha-(1->3)-alpha-D-Gal-diphospho-di-trans,octa-cis-undecaprenol <=> H+ + CDP + alpha-D-Tyv-(1->3)-beta-D-Man-(1->4)-alpha-L-Rha-(1->3)-alpha-D-Gal-PP-Und
  unnamed reaction, rxn59034; MetaCyc RXN-21853
D-Glucose + Luteolin => H2O + luteolin 4'-O-beta-D-glucoside
  unnamed reaction, rxn59035; dG'0 -13.7 +/- 0.4 kcal/mol (eQuilibrator); MetaCyc RXN-22890
3-phosphoadenylylsulfate + Testosterone <=> Adenosine 3-5-bisphosphate + H+ + testosterone sulfate
  unnamed reaction, rxn59036; MetaCyc RXN-20217
13(S)-HODE + Acceptor <=> 13-KODE + Donor-H2
  unnamed reaction, rxn59037; MetaCyc RXN-23461; not balanced as written (CPDFORMERROR)
H+ + FADH2 + 2-chloro-6-hydroxy-1,4-benzoquinone => FAD + 6-Chlorohydroxyquinol
  unnamed reaction, rxn59038; MetaCyc RXN-20724
TRHL + Acceptor <=> Donor-H2 + 3'-keto-alpha,alpha-trehalose
  unnamed reaction, rxn59039; MetaCyc RXN-22805; not balanced as written (CPDFORMERROR)
NADH + O2 + 4beta-formyl-4alpha-methyl-5alpha-cholesta-8-en-3beta-ol => H2O + NAD + 4beta-carboxy-4alpha-methyl-5alpha-cholesta-8-en-3beta-ol
  unnamed reaction, rxn59040; MetaCyc RXN-20122
ATP + CoA + 4-Guanidinobutanoate <=> ADP + Phosphate + 4-guanidinobutanoyl-CoA
  unnamed reaction, rxn59041; dG'0 1.9 +/- 0.4 kcal/mol (eQuilibrator); MetaCyc RXN-23385
H2O + a (2-aminoprop-2-enoyl)-[protein] <=> NH3 + a pyruvoyl-[protein]
  unnamed reaction, rxn59042; MetaCyc RXN-20655
UDP-D-galactopyranose + alpha-L-FucNAm-(1->3)-alpha-D-GlcNAc-PP-undecaprenol <=> UDP + H+ + alpha-D-Gal-(1->3)-alpha-L-FucNAm-(1->3)-alpha-D-GlcNAc-PP-undecaprenol
  unnamed reaction, rxn59043; dG'0 -1.5 +/- 0.5 kcal/mol (eQuilibrator); MetaCyc RXN-21900
H2O + 1-(mycothiol-S-yl)-N-demethyllincomycin <=> H+ + 1-O-(2-Amino-2-deoxy-alpha-D-glucopyranosyl)-1D-myo-inositol + N-demethyllincomycin mercapturate
  unnamed reaction, rxn59044; MetaCyc RXN-21214
S-Adenosyl-L-methionine + BDGT-2 <=> S-Adenosyl-homocysteine + H+ + PDGT-2
  unnamed reaction, rxn59045; MetaCyc RXN-22872
(4S,6S)-cis-Carveol + a mycofactocinone <=> (+)-(S)-Carvone + a mycofactocinol
  unnamed reaction, rxn59046; MetaCyc RXN-9401
H2O + 3-Alpha-L-Fucosyl-NAc-Glycoprotein <=> L-Fucose + D-Gal-NAc--Glycoproteins
  unnamed reaction, rxn59047; MetaCyc 3.2.1.111-RXN
H2O + P. gingivalis Kdo2-lipid A (penta-acylated, 4'-dephosphorylated) => H+ + P. gingivalis Kdo2-lipid A (3'-deacylated, 4'-dephosphorylated) + (3R)-3-hydroxy-13-methyltetradecanoate
  unnamed reaction, rxn59048; dG'0 -7.2 +/- 0.6 kcal/mol (eQuilibrator); MetaCyc RXN-22252
O2 + an N-(1-deoxy-D-fructos-1-yl)amine <=> H2O2 + a 2-[(3S,4R,5R)-3,4,5,6-tetrahydroxy-2-oxohexylidene]amine
  unnamed reaction, rxn59049; MetaCyc RXN-22784
O2 + indole-3-glycolate => H2O2 + indole-3-glyoxylate
  unnamed reaction, rxn59050; MetaCyc RXN-5441
NADH + O2 + 3beta-hydroxy-4alpha-methyl-5alpha-cholest-7-ene-4beta-carbaldehyde => H2O + NAD + 3beta-hydroxy-4alpha-methyl-5alpha-cholest-7-ene-4beta-carboxylate
  unnamed reaction, rxn59051; MetaCyc RXN-20098
Donor-H2 + yaequinolone D <=> H2O + Acceptor + penigequinolone A
  unnamed reaction, rxn59052; MetaCyc RXN-23353; not balanced as written (CPDFORMERROR)
H+ + trans-anhydromevalonate 5-phosphate => CO2 + Isopentenyl phosphate
  unnamed reaction, rxn59053; MetaCyc RXN-21278
dTDP-rhamnose + alpha-L-Rha-(1->2)-alpha-D-Gal-(1->3)-alpha-D-GlcNAc-PP-Und <=> H+ + dTDP + alpha-L-Rha-(1->2)-alpha-L-Rha-(1->2)-alpha-D-Gal-(1->3)-alpha-D-GlcNAc-PP-Und
  unnamed reaction, rxn59054; dG'0 -4.0 +/- 0.7 kcal/mol (eQuilibrator); MetaCyc RXN-21885
NADPH + H+ => NADP + D-Glucose
  unnamed reaction, rxn59055; dG'0 -115.7 +/- 1.5 kcal/mol (dGPredictor); MetaCyc KETOGLUCOSE-REDUCTASE-RXN; not balanced as written (MI:C:-6/H:-10/O:-6)
4 ATP + patellamide C precursor peptide (PatE) <=> 4 ADP + 4 Phosphate + 4 H+ + patellamide C precursor peptide containing azoline residues
  unnamed reaction, rxn59056; MetaCyc RXN-21191
H2O + O2 + H+ + (3R)-3-hydroxy-L-tryptophan => CO2 + NH3 + H2O2 + 3-Indoleglycolaldehyde
  unnamed reaction, rxn59057; MetaCyc RXN-21813
S-Adenosyl-L-methionine + Cleaved-Type-IV-Prepillins <=> S-Adenosyl-homocysteine + H+ + an N-terminal N-methyl-L-phenylalanyl-[type IV prepilin]
  unnamed reaction, rxn59058; MetaCyc RXN-22302
PPi + (3-methyl-2-oxobutanoyl)adenylate => ATP + H+ + 3-Methyl-2-oxobutanoate
  unnamed reaction, rxn59059; MetaCyc RXN-22847
H2O + H+ + Carbofuran => CO2 + Methanamine + carbofuran phenol
  unnamed reaction, rxn59060; MetaCyc RXN-22229
H2O + Chondroitin-sulfate-GlcA2S <=> Sulfate + H+ + chondroitin-[core protein]
  unnamed reaction, rxn59061; MetaCyc 3.1.6.18-RXN; not balanced as written (MI:H:1/O:-3/S:-1|CI:1)
H2O + a very-long-chain (2'R)-2'-hydroxy-phytoceramide <=> a very-long-chain (2R)-2-hydroxy fatty acid + a phytosphingosine
  unnamed reaction, rxn59062; MetaCyc CERAMIDASE-YEAST-RXN
2 O2 + H+ + dihydroberbine => 2 H2O2 + epiberberine
  unnamed reaction, rxn59063; MetaCyc RXN-20168
O2 + Reduced flavin + proatranorin II <=> H2O + H+ + Flavin + proatranorin VI
  unnamed reaction, rxn59064; MetaCyc RXN-22764
D-Glucoside + 2 Cytochromes-C-Oxidized <=> 2 H+ + 2 Cytochromes-C-Reduced
  unnamed reaction, rxn59065; MetaCyc RXN-20685; not balanced as written (MI:C:-6/H:-9/O:-6/R:-1)
ATP + L-aspartyl-tRNAAsn <=> ADP
  unnamed reaction, rxn59066; MetaCyc RXN-20080; not balanced as written (MI:C:-32/H:-39/N:-12/O:-27/P:-4/R:-1|CI:4)
12-Oxo-9(Z)-dodecenoic acid + 9-hydroperoxytraumatin => 9-hydroxy traumatin + 9,10-epoxy-12-oxododecanoate
  unnamed reaction, rxn59067; MetaCyc RXN-23335
UDP-glucose + pre-mycofactocin => UDP + H+ + MFT-1
  unnamed reaction, rxn59068; dG'0 -18.4 +/- 0.5 kcal/mol (eQuilibrator); MetaCyc RXN-21251
GDP-mannose + Undecaprenyl diphospho N-acetyl-glucosamine <=> GDP + H+ + beta-D-Man-(1->3)-GlcNAc-PP-Und
  unnamed reaction, rxn59069; MetaCyc RXN-21868
colibactin with hydrolized cyclopropane groups => 2 H2O + colibactin
  unnamed reaction, rxn59070; MetaCyc RXN-21171
ETF-Oxidized + 4-methylpentanoate <=> ETF-Reduced + (2E)-4-methylpent-2-enoate
  unnamed reaction, rxn59071; MetaCyc RXN-21788
CMP-KDO + lipid IVA (Vibrio cholerae serogroup O1 El Tor) => CMP + H+ + alpha-Kdo-(2->6)-lipid IVA (Vibrio cholerae serogroup O1 El Tor)
  unnamed reaction, rxn59072; MetaCyc RXN2G6Z-2